Emerging Roles of Ceramide in Cardiovascular Diseases
Emerging Roles of Ceramide in Cardiovascular Diseases. Hongyang Shu, et al. Aging Dis. 2022 Feb;13(1):232-245. PMC8782558, F1

The metabolic pathway of ceramide. De novo synthesis (purple) takes place in the endoplasmic reticulum, L-serine and Palmitoyl-CoA are catalyzed by serine palmitoyltransferase (which has a specific inhibitor-Myriocin) to produce 3-Ketosphinganine, which is then converted to sphinganine by 3-Ketosphinganine reductase. Six kinds of CerSs (CerS4 and CerS2 dominates in cardiomyocyte) then further synthesize the sphinganine into dihydroceramide, which are then reduced by dihydroceramide desaturase to produce ceramides of different acyl chain lengths. Ceramide can also be generated through the slave pathway (green) on the cell membrane or be transported to the Golgi apparatus and degraded by acid ceramide into sphingosine.

Text mining of the figure suggests these Homo sapiens genes: CERS3, CERS6
